Pathway: UMP biosynthesis via salvage pathway
Organism: Acidovorax ebreus (strain TPSY) (Diaphorobacter sp. (strain TPSY))

Class: Pyrimidine metabolism

Sub-pathway: UMP from uracil
Step 1 of 1: Uracil phosphoribosyltransferase, gene upp (Dtpsy_1697), UniProt B9MJ16, EC 2.4.2.9
  UMP + diphosphate = 5-phospho-alpha-D-ribose 1-diphosphate + uracil [RHEA:13017]
  Cofactors: Mg(2+)
  Regulation: Allosterically activated by GTP.
  Function: Catalyzes the conversion of uracil and 5-phospho-alpha-D-ribose 1-diphosphate (PRPP) to UMP and diphosphate.
  Evidence for the pathway: by sequence model
